Trappc2 (MGI:MGI:1913476)
GO-CAM causal activity model. Organism: Mus musculus.

Annotated activities:
- Trappc2 has protein binding; input Trappc3 [PMID 17027922]
Other statements:
- Trappc2 (part of TRAPP complex) [PMID 17027922]